# AGN193109
Type: synthetic organic

Targets:
1. Retinoic acid receptor-α [RARA] (antagonist, inverse agonist; pIC50 8.7; human; PMID 8798442, 10777502, 10637371)
2. Retinoic acid receptor-β [RARB] (antagonist, inverse agonist; pIC50 8.7; human; PMID 8798442, 10777502, 10637371)
3. Retinoic acid receptor-γ [RARG] (antagonist; pIC50 8.5; human; PMID 8798442, 10777502, 10637371)